Organism: Oleidesulfovibrio alaskensis (strain ATCC BAA-1058 / DSM 17464 / G20) (Desulfovibrio alaskensis)

Member: Siroheme decarboxylase alpha subunit, gene ahbA (Dde_2578), UniProt Q30Y72, EC 4.1.1.111
  siroheme + 2 H(+) = 12,18-didecarboxysiroheme + 2 CO2 [RHEA:19093] PMID:21969545
  Evidence for the pathway: experimental (PMID:21969545)
Member: Siroheme decarboxylase beta subunit, gene ahbB (Dde_3179), UniProt Q30WH3, EC 4.1.1.111
  siroheme + 2 H(+) = 12,18-didecarboxysiroheme + 2 CO2 [RHEA:19093] PMID:21969545
  Function: Involved in siroheme-dependent heme b biosynthesis. Catalyzes the decarboxylation of siroheme into didecarboxysiroheme.
  Evidence for the pathway: experimental (PMID:21969545)
Member: AdoMet-dependent heme synthase, gene ahbD (Dde_2577), UniProt Q30Y73, EC 1.3.98.6
  Fe-coproporphyrin III + 2 S-adenosyl-L-methionine = heme b + 2 5'-deoxyadenosine + 2 L-methionine + 2 CO2 [RHEA:56520] PMID:21969545
  Cofactors: [4Fe-4S] cluster
  Function: Involved in siroheme-dependent heme b biosynthesis. Catalyzes the conversion of Fe-coproporphyrin III into heme by the oxidative decarboxylation of two propionate side chains.
  Evidence for the pathway: experimental (PMID:21969545)

Pathway: protoheme biosynthesis (porphyrin-containing compound metabolism) in Oleidesulfovibrio alaskensis (strain ATCC BAA-1058 / DSM 17464 / G20) (Desulfovibrio alaskensis).
